Organism: Talaromyces stipitatus (strain ATCC 10500 / CBS 375.48 / QM 6759 / NRRL 1006) (Penicillium stipitatum)

Sub-pathway: AMP from IMP
Step 1 of 2: Adenylosuccinate synthetase, gene TSTA_095260, UniProt B8M3A8, EC 6.3.4.4
  IMP + L-aspartate + GTP = N(6)-(1,2-dicarboxyethyl)-AMP + GDP + phosphate + 2 H(+) [RHEA:15753]
  Cofactors: Mg(2+)
  Location: Cytoplasm
  Function: Plays an important role in the de novo pathway and in the salvage pathway of purine nucleotide biosynthesis. Catalyzes the first committed step in the biosynthesis of AMP from IMP (By similarity).
  Evidence for the pathway: by sequence model

Pathway: AMP biosynthesis via de novo pathway (purine metabolism) in Talaromyces stipitatus (strain ATCC 10500 / CBS 375.48 / QM 6759 / NRRL 1006) (Penicillium stipitatum).
